Synthesis and degradation of Ketones Bodies in Pseudomonas putida
Subsystem of Taffi2014 - Extension of metabolic reconstruction of Pseudomonas putida KT2440 with aerobic pathway of PCBs degradation (BioModels MODEL1407250000), a genome-scale metabolic model of Pseudomonas putida. It holds 3 reactions and 4 genes.

1. (R)-3-Hydroxybutanoate:NAD+ oxidoreductase, EC 1.1.1.30
   (R)-3-Hydroxybutanoate + NAD+ <-> Acetoacetate + H+ + NADH  (cytoplasm)
   Genes: PP_3073
   Evidence: PMID 16888731

2. 3-oxoacid CoA-transferase (Succinyl-CoA: acetoacetate), EC 2.8.3.5
   Acetoacetate + Succinyl-CoA -> Acetoacetyl-CoA + Succinate  (cytoplasm)
   Genes: PP_3123 and PP_3122

3. hydroxymethylglutaryl-CoA lyase, EC 4.1.3.4
   Hydroxymethylglutaryl-CoA -> Acetoacetate + Acetyl-CoA  (cytoplasm)
   Genes: PP_3540
   Evidence: PMID 2687236

Genes: PP_3073, PP_3540, PP_3123, PP_3122